phenol phthiocerol dimycocerosate (Mtb) (cpd16022) in ModelSEED biochemistry

formula C99H188O6, charge 0, mass 1472.0

BiGG ppdima

Formed in:
- 2 H+ + phenolphtiocerol + 2 tetra-methyl octacosanoate <=> 2 H2O + phenol phthiocerol dimycocerosate (Mtb) (rxn10716)
- phenol phthiocerol dimycocerosate (Mtb) [inside] <=> phenol phthiocerol dimycocerosate (Mtb) [outside] (rxn10825)
Consumed in:
- dTDP-rhamnose + phenol phthiocerol dimycocerosate (Mtb) <=> H+ + dTDP + rhamnose phenol phthiocerol dimycocerosate (Mtb) (rxn10721)